Ortholog: cilia- and flagella-associated protein 100
KEGG ortholog K25439
Symbol: CFAP100, MIA1

Functional classification:
* KEGG Orthology (KO) > Brite Hierarchies > Protein families: signaling and cellular processes > Cilium and associated proteins
* Cilium and associated proteins > Motile cilia and associated proteins > Modifier of inner arms (MIA) complex

Genes in model organisms:
* Homo sapiens (human): CFAP100
* Mus musculus (house mouse): Cfap100
* Rattus norvegicus (rat): Cfap100
* Danio rerio (zebrafish): cfap100

References:
* Yamamoto R et al. The MIA complex is a conserved and novel dynein regulator essential for normal ciliary motility. J Cell Biol 201:263-78 (2013) doi:10.1083/jcb.201211048
